Isoamyl alcohol (cpd04533) in ModelSEED biochemistry

formula C5H12O, charge 0, mass 88.0; SMILES CC(C)CCO; InChIKey PHTQWCKDNZKARW-UHFFFAOYSA-N

Synonyms: 1-HYDROXY-3-METHYLBUTANE; 2-methyl-4-butanol; 3-Methylbutanol; 3-methyl-1-butanol; 3-methylbutan-1-ol; 3-methylbutanol; Iso-amylalkohol; Isopentyl alcohol

KEGG C07328; MetaCyc CPD-7032; ChEBI 15837; BiGG iamoh

Formed in:
- H2O + Isoamyl acetate => Acetate + H+ + Isoamyl alcohol (rxn13215, EC 3.1.1.M7)
- Isoamyl alcohol [inside] <=> Isoamyl alcohol [outside] (rxn13316)
Consumed in:
- NAD + Isoamyl alcohol <=> NADH + H+ + 3-Methylbutanal (rxn03955, EC 1.1.1.1, 1.1.1.265)
- NADP + Isoamyl alcohol <=> NADPH + H+ + 3-Methylbutanal (rxn03956, EC 1.1.1.265)
- Acetyl-CoA + Isoamyl alcohol <=> CoA + Isoamyl acetate (rxn13368)
- Isoamyl alcohol + NAD-P-OR-NOP <=> H+ + 3-Methylbutanal + NADH-P-OR-NOP (rxn16878, EC 1.1.1.265)